A lipid-related gene of Rattus norvegicus (LIPID MAPS Proteome Database).

KEGG pathways: Glycosaminoglycan biosynthesis - keratan sulfate; Glycosphingolipid biosynthesis - lacto and neolacto series; Metabolic pathways
Reactome pathways: Disease; Glycogen storage diseases; Glycosaminoglycan metabolism; Keratan sulfate biosynthesis; Keratan sulfate/keratin metabolism; Metabolism; Metabolism of carbohydrates; Metabolism of proteins; MPS I - Hurler syndrome; MPS II - Hunter syndrome; MPS IIIA - Sanfilippo syndrome A; MPS IIIB - Sanfilippo syndrome B; MPS IIIC - Sanfilippo syndrome C; MPS IIID - Sanfilippo syndrome D; MPS IV - Morquio syndrome A; MPS IV - Morquio syndrome B; MPS IX - Natowicz syndrome; MPS VII - Sly syndrome; MPS VI - Maroteaux-Lamy syndrome; Mucopolysaccharidoses; Myoclonic epilepsy of Lafora; O-linked glycosylation; O-linked glycosylation of mucins; Post-translational protein modification
GO function: galactosyltransferase activity (IEA)
GO process: axon guidance (IEA); protein glycosylation (IEA); sensory perception of smell (IEA)
GO component: extracellular vesicular exosome (IEA); Golgi apparatus (IEA); integral component of membrane (IEA)
Domains: Glycosyl transferase, family 31

The entry described above is B3gnt2, UDP-GlcNAc:betaGal beta-1,3-N-acetylglucosaminyltransferase 2 (Rattus norvegicus).